Reaction: L-leucine + 2 H(+) + 2 O2 + 2 NADPH = CO2 + 2 NADP(+) + 3-Methylbutyraldehyde oxime + 3 H2O
Mass and charge balanced.

The same reaction in each source database:
- KEGG: L-Leucine + 2 Oxygen + 2 NADPH + 2 H+ <=> 3-Methylbutyraldehyde oxime + 3 H2O + 2 NADP+ + CO2
- ModelSEED: 2 NADPH + 2 O2 + 2 H+ + L-Leucine = 3 H2O + 2 NADP + CO2 + 3-Methylbutyraldehyde oxime

Names: L-leucine,NADPH:oxygen oxidoreductase (N-hydroxylating, decarboxylating); L-leucine,NADPH:oxygen oxidoreductase (N-hydroxylating,decarboxylating); R08664
EC numbers: 1.14.13.-
Source identifiers: KEGG R08664, ModelSEED rxn14376
MetaNetX MNXR112179
